NGDN: innate immunity interactions
Curated in InnateDB. Organism: Homo sapiens.

- SUZ12 interacts with NGDN (physical association). anti bait coimmunoprecipitation, epithelial cell, prostate gland, PMID 24457600; affinity chromatography technology, PMID 24457600